Causal activity model. Organism: Danio rerio.

1. activity of sirt7 [mutant phenotype: PMID 37481210]
   is causally upstream of or within response to hypoxia [mutant phenotype: PMID 37481210]

Gene products: sirt7

Model: Hypoxia tolerance enabled by sirt7 Drer